Regulon: torR regulon
Organism: Escherichia coli K-12 MG1655
Source: CoryneRegNet 7
Regulator gene: b0995, DNA-binding transcriptional dual regulator TorR

Activated targets (9):
Operon starting at b3707
  - tnaC (b3707), tnaAB operon leader peptide: site AATCTTTAAA and CGATTCACAT, experimental (RegulonDB)
  - tnaB (b3709), tryptophan:H(+) symporter TnaB: experimental (RegulonDB)
  - tnaA (b3708), tryptophanase: experimental (RegulonDB)
Operon starting at b0996
  - torD (b0998), trimethylamine-N-oxide reductase-specific chaperone: experimental (RegulonDB)
  - torA (b0997), trimethylamine N-oxide reductase 1: experimental (RegulonDB)
  - torC (b0996), cytochrome c menaquinol dehydrogenase TorC: site AGCCGTTCAT and CTGTTCATAT, experimental (RegulonDB)
Operon starting at b3510
  - hdeB (b3509), periplasmic acid stress chaperone HdeB: experimental (RegulonDB)
  - hdeA (b3510), periplasmic acid stress chaperone HdeA: site CTGTATATGT and ATATCAAAAT, experimental (RegulonDB)
  - yhiD (b3508), inner membrane protein YhiD: experimental (RegulonDB)

Repressed targets (3):
Operon starting at b3517
  - gadX (b3516), DNA-binding transcriptional dual regulator GadX: experimental (RegulonDB)
  - gadA (b3517), glutamate decarboxylase A: site ACGTGAATCG and TTAAAAACAG, experimental (RegulonDB)
- torR (b0995), DNA-binding transcriptional dual regulator TorR: site ATATGAACAG, experimental (RegulonDB)
